Mitochondrial carrier protein LEU5 (LEU5, YHR002W, UniProt P38702)

Organism: Saccharomyces cerevisiae S288C
Location: Mitochondrion inner membrane; Multi-pass membrane protein
General function: Involved in binding
Specific function: Required for the accumulation of coenzyme A in the mitochondrial matrix

Metabolites
Coenzyme A

Gene Ontology
Component: organelle membrane; organelle inner membrane; mitochondrial inner membrane; cell part; membrane
Function: binding
Process: transport; transmembrane transport; establishment of localization

References
PMID 8091229, PMID 11158296